RHEA:25666: (2E)-geranyl diphosphate = beta-pinene + diphosphate

Left side:
- (2E)-geranyl diphosphate [geranyl diphosphate(3−)]: CHEBI:58057; formula C10H17O7P2, charge -3; SMILES CC(C)=CCC/C(C)=C/COP(=O)([O-])OP(=O)([O-])[O-]
Right side:
- beta-pinene [β-pinene]: CHEBI:50025; formula C10H16, charge 0; SMILES C=C1CCC2CC1C2(C)C
- diphosphate [diphosphate(3−)]: CHEBI:33019; formula HO7P2, charge -3; SMILES O=P([O-])([O-])OP(=O)([O-])O
Reaction SMILES (left to right): CC(C)=CCC/C(C)=C/COP(=O)([O-])OP(=O)([O-])[O-]>>C=C1CCC2CC1C2(C)C.O=P([O-])([O-])OP(=O)([O-])O
Status: approved, chemically balanced.
Comment: Parent reaction
General form of 2 reaction(s):
- (2E)-geranyl diphosphate = (1S,5S)-beta-pinene + diphosphate (RHEA:25496)
- (2E)-geranyl diphosphate = (1R,5R)-beta-pinene + diphosphate (RHEA:32579)

Enzymes curated in Swiss-Prot (4 proteins, 4 organisms):
- Cananga odorata (Ylang-ylang tree) (Uvaria odorata): TPS1, Monoterepene synthase TPS1, chloropastic (A0A7G5KLV0; physiological direction left-to-right; experimental; PMID:25956881)
- Coffea arabica (Arabian coffee): TPS1, Limonene synthase, chloroplastic (A0A6P6W6H5; physiological direction left-to-right; experimental; PMID:23398891)
- Hedychium coronarium (White butterfly ginger-lily): TPS7, Monoterpene synthase 7, chloroplastic (W6HUT3; physiological direction left-to-right; experimental; PMID:25056927)
- Salvia fruticosa (Greek sage): CinS1, Cineole synthase 1, chloroplastic (A6XH05; physiological direction left-to-right; experimental; PMID:17557809)
